Functional roles, each with the reactions it catalyses.

Anthranilate synthase, amidotransferase component (EC 4.1.3.27)
  NH3 + Chorismate => H2O + Pyruvate + H+ + Anthranilate (rxn00726)
  L-Glutamine + Chorismate => Pyruvate + L-Glutamate + H+ + Anthranilate (rxn00727)
  L-Glutamine + Chorismate <=> L-Glutamate + ADC (rxn01257)
Anthranilate synthase, aminase component (EC 4.1.3.27)
  NH3 + Chorismate => H2O + Pyruvate + H+ + Anthranilate (rxn00726)
  L-Glutamine + Chorismate => Pyruvate + L-Glutamate + H+ + Anthranilate (rxn00727)
Anthranilate phosphoribosyltransferase (EC 2.4.2.18)
  Anthranilate + PRPP => PPi + N-5-phosphoribosyl-anthranilate (rxn00791)
Phosphoribosylanthranilate isomerase (EC 5.3.1.24)
  N-5-phosphoribosyl-anthranilate <=> 1-(2-carboxyphenylamino)-1-deoxyribulose 5-phosphate (rxn02508)
Indole-3-glycerol phosphate synthase (EC 4.1.1.48)
  H+ + 1-(2-carboxyphenylamino)-1-deoxyribulose 5-phosphate => H2O + CO2 + Indoleglycerol phosphate (rxn02507)
Tryptophan synthase alpha chain (EC 4.2.1.20)
  L-Serine + indol => H2O + L-Tryptophan (rxn00474)
  Indoleglycerol phosphate <=> Glyceraldehyde3-phosphate + indol (rxn01682)
  L-Serine + Indoleglycerol phosphate <=> H2O + L-Tryptophan + Glyceraldehyde3-phosphate (rxn01964)
Tryptophan synthase beta chain (EC 4.2.1.20)
  L-Serine + indol => H2O + L-Tryptophan (rxn00474)
  Indoleglycerol phosphate <=> Glyceraldehyde3-phosphate + indol (rxn01682)
  L-Serine + Indoleglycerol phosphate <=> H2O + L-Tryptophan + Glyceraldehyde3-phosphate (rxn01964)
Para-aminobenzoate synthase, amidotransferase component (EC 2.6.1.85)
  L-Glutamine + Chorismate <=> L-Glutamate + ADC (rxn01257)
Para-aminobenzoate synthase, aminase component (EC 2.6.1.85)
  L-Glutamine + Chorismate <=> L-Glutamate + ADC (rxn01257)
Aminodeoxychorismate lyase (EC 4.1.3.38)
  ADC => Pyruvate + H+ + ABEE (rxn03841)
Phosphoribosylformimino-5-aminoimidazole carboxamide ribotide isomerase (EC 5.3.1.16)
  phosphoribosylformiminoaicar-phosphate <=> phosphoribulosylformimino-AICAR-phosphate (rxn03175)

Name of this SEED subsystem: Tryptophan synthesis
Class: Amino Acids and Derivatives > Aromatic amino acids and derivatives